Organism: Homo sapiens

Complexes listed under this subunit:
1. [this subunit] x2 [PDB; PDB:9da5, PDB:9da1, PDB:8qhr, PDB:9da6, PDB:8rps, PDB:8rpt, PDB:9da2, PDB:4p5e]

Subunit: DNPH1